Base Excision Repair

Organism: Homo sapiens
Source: Reactome R-HSA-73884; GO: base-excision repair (GO:0006284)

Parent pathway: DNA Repair
Contains the pathways:
- Resolution of Abasic Sites (AP sites)
- Base-Excision Repair, AP Site Formation

Of the three major pathways involved in the repair of nucleotide damage in DNA, base excision repair (BER) involves the greatest number of individual enzymatic activities. This is the consequence of the numerous individual glycosylases, each of which recognizes and removes a specific modified base(s) from DNA. BER is responsible for the repair of the most prevalent types of DNA lesions, oxidatively damaged DNA bases, which arise as a consequence of reactive oxygen species generated by normal mitochondrial metabolism or by oxidative free radicals resulting from ionizing radiation, lipid peroxidation or activated phagocytic cells. BER is a two-step process initiated by one of the DNA glycosylases that recognizes a specific modified base(s) and removes that base through the catalytic cleavage of the glycosydic bond, leaving an abasic site without disruption of the phosphate-sugar DNA backbone. Subsequently, abasic sites are resolved by a series of enzymes that cleave the backbone, insert the replacement residue(s), and ligate the DNA strand. BER may occur by either a single-nucleotide replacement pathway or a multiple-nucleotide patch replacement pathway, depending on the structure of the terminal sugar phosphate residue. The glycosylases found in human cells recognize "foreign adducts" and not standard functional modifications such as DNA methylation (Lindahl and Wood 1999, Sokhansanj et al. 2002).
References, PMID: 11937636, 10583946

Members (sub-pathways included) (71): ACD, ADPRS, APEX1, FEN1, H2AB1, H2AC14, H2AC18, H2AC20, H2AC4, H2AC6, H2AC7, H2AJ, H2AX, H2AZ2, H2BC1, H2BC11, H2BC12, H2BC12L, H2BC13, H2BC14, H2BC15, H2BC17, H2BC21, H2BC26, H2BC3, H2BC4, H2BC5, H2BC9, H3-4, H4C1, LIG1, LIG3, MBD4, MPG, MUTYH, NEIL1, NEIL2, NEIL3, NTHL1, OGG1, PARG, PARP1, PARP2, PCNA, PNKP, POLB, POLD1, POLD2, POLD3, POLD4, POLE, POLE2, POLE3, POLE4, POT1, RFC1, RFC2, RFC3, RFC4, RFC5, RPA1, RPA2, RPA3, SMUG1, TDG, TERF1, TERF2, TERF2IP, TINF2, UNG, XRCC1